Caption: A) Schematic representation of arenavirus life cycle. Boxed regions refer to B) and C). For details, please see text. B) Biosynthesis of GPC in the ER with SSP cleavage by signal peptidase and maturation by the cellular protease SKI-1/S1P along the secretory pathway. The myristoylation modification and lysine 33 are also shown. Note that while LASV GP is cleaved early in the ER, LCMV GP is cleaved later in Golgi/TGN []. C) Arenavirus virion structure showing the tripartite GP protein complex, the Zinc finger matrix protein (Z), the RNA dependent polymerase (L), the nucleoprotein (NP) and the negative single stranded ambisense RNA genome.
Paper: Envelope Glycoprotein of Arenaviruses. Dominique J. Burri, et al. Viruses. 2012 Oct;4(10):2162-2181. PMC3497046, F1
Pathway figure: A) Schematic representation of arenavirus life cycle
